Organism: Homo sapiens

Steps, following the curated links (steps without a link are placed after those that make their inputs):

Step 1: Unknown CYP 450 omega-hydroxylates C10 fatty acid
Reaction: NADPH + O2 + DECA → NADP+ + H2O + 10-OH-DECA + H+
Compartment: endoplasmic reticulum lumen
Catalyst: Unknown Cytochrome P450-like monooxygenase [endoplasmic reticulum membrane], monooxygenase activity
An unknown cytochrome P450 hydroxylates decanoate (C10 fatty acid, capric acid) to 10-hydroxydecanoate (Gregersen et al., 1983). As CYP4A11 hydroxylates C12 fatty acid (dodecanoate) (Powell et al., 1996) it is likely to catalyze the same reaction with C10.
Where:
  DECA = decanoate
  10-OH-DECA = 10-hydroxycaprate
PMID: 6634246, 8914854

Step 2: ADH7 dehydrogenates 10-OH-DECA
Reaction: 10-OH-DECA + NAD → 10-oxo-DECA + NADH + H+
Compartment: cytosol
Catalyst: ADH7:2Zn2+ dimer, omega-hydroxydecanoate dehydrogenase activity (EC 1.1.1.66)
All-trans-retinol dehydrogenase [NAD(+)] ADH7 dehydrogenates omega-hydroxydecanoate (10-OH-DECA) to 10-oxodecanoate (Allali-Hassani et al., 1998).
Where:
  10-oxo-DECA = 10-oxocaprate
  ADH7:2Zn2+ dimer = complex of 2 ADH7, 4 Zn2+
PMID: 9600267
Next: step 3

Step 3: Unknown ALDH oxidizes 10-oxo-DECA
Reaction: 10-oxo-DECA + H2O + NAD → sebacate + NADH + 2 H+
Compartment: cytosol
Catalyst: Unknown aldehyde dehydrogenase, aldehyde dehydrogenase (NAD+) activity (EC 1.2.1.3)
An unspecified aldehyde dehydrogenase catalyzes the oxidation of 10-oxodecanoate to sebacate, which is secreted (Wu et al., 2017) or beta-oxidized. We infer this reaction from the existence of the product and the educt, and the existence of the analogous reaction of decanal (Kelson et al., 1997).
PMID: 9133646, 28694431

Step 4: CYP4F12 18-hydroxylates ARA
Reaction: NADPH + O2 + H+ + AA → NADP+ + H2O + 18OH-ARA
Compartment: endoplasmic reticulum lumen
Catalyst: Cytochrome P450 (CYP4F12 based) [endoplasmic reticulum membrane], monooxygenase activity
Human CYP4F12 is involved in metabolism of endogenous compounds such as inflammatory mediators (arachidonic acid and prostaglandin H2) as well as xenobiotics like terfenadine (an antihistaminic drug) (Bylund et al. 2001). The omega-hydroxylation of arachidonic acid (ARA) is shown here to form 18-hydroxyarachidonic acid (18OH-ARA aka 18-HETE).
Where:
  AA = arachidonate
  18OH-ARA = 18-HETE(1-)
  Cytochrome P450 (CYP4F12 based) = any of CYP4F12, CYP4F8, CYP4F2
PMID: 11162607

Step 5: CYP2J2 oxidises ARA
Reaction: NADPH + H+ + O2 + AA → NADP+ + H2O + cis-EET
Compartment: endoplasmic reticulum lumen
Catalyst: Cytochrome P450 (CYP2J2 based) [endoplasmic reticulum membrane], arachidonate epoxygenase activity
Activation of phospholipases releases free arachidonic acid (ARA) from phospholipid bilayers which can then be metabolised to biologically active eicosanoids (signaling molecules which exert effects in inflammation and immunity). The cytochrome P450 enzyme CYP2J2 (arachidonic acid epoxygenase) is mainly expressed in human heart and can metabolise ARA to epoxyeicosatrienoic acid (EET). Four cis-EETs can be produced: 5,6-, 8,9-, 11,12- and 14,15-EET. Each of these can be formed as the R,S or the S,R enantiomer (Zeldin DC, 2001). The most abundant regioisomer in human heart is 14,15-EET although 11,12-EET possesses the most potent anti-inflammatory effect (Wu et al. 1996).
Where:
  cis-EET = any of 5,6-EET, 8,9-EET, 11,12-EET, 14,15-EET
  Cytochrome P450 (CYP2J2 based) = any of CYP2J2, CYP2A7, CYP2D6, CYP2F1, CYP2A13, CYP2B6
PMID: 8913342, 11451964, 8631948

Step 6: CYP4B1 12-hydroxylates ARA
Reaction: NADPH + H+ + O2 + AA → NADP+ + H2O + 12-HETE
Compartment: endoplasmic reticulum lumen
Catalyst: Cytochrome P450 (CYP4B1 based) [endoplasmic reticulum membrane], monooxygenase activity
Injury to the eye's surface provokes an inflammatory response, mediated, in part, by 12-hydroxyeicosanoids. CYP4B1 catalyses the 12-hydroxylation of arachidonic acid (ARA) to 12-HETE and 12-HETrE (12-hydroxy-5,8,10,14-eicosatetraenoic acid and 12-hydroxy-5,8,14-eicosatrienoic acid respectively). Both these metabolites possess potent inflammatory and angiogenic properties (Ashkar et al. 2004). The example of 12-HETE formation only is shown here.
Where:
  Cytochrome P450 (CYP4B1 based) = any of CYP4B1, CYP4A11, CYP4A22, CYP4F2, CYP4F22, CYP4F3, CYP4F11
PMID: 15006160

Step 7: CYP4A11 omega-hydroxylates DDCX
Reaction: DDCX + NADPH + O2 + H+ → 12OH-DDCX + NADP+ + H2O
Compartment: endoplasmic reticulum lumen
Catalyst: Cytochrome P450 (CYP4A11 based) [endoplasmic reticulum membrane], monooxygenase activity
Dodecanoic acid (DDCX aka lauric acid) is a medium-chain fatty acid which serves as a model substrate for studying the CYP4A gene subfamily of cytochrome P450s. CYP4A11 and CYP2E1 are the principal isozymes involved in omega-hydroxylation and omega-1 hydroxylation respectively of DDCX.
Where:
  DDCX = dodecanoate
  12OH-DDCX = 12-hydroxylauric acid
  Cytochrome P450 (CYP4A11 based) = any of CYP4A11, CYP4A22, CYP4B1, CYP4F3, CYP4F2, CYP4F11, CYP4F22
PMID: 8914854

Participating genes (16): ADH7, CYP2A13, CYP2A7, CYP2B6, CYP2D6, CYP2F1, CYP2J2, CYP4A11, CYP4A22, CYP4B1, CYP4F11, CYP4F12, CYP4F2, CYP4F22, CYP4F3, CYP4F8

Name of the pathway: Fatty acids
Reactome R-HSA-211935; GO: fatty acid metabolic process (GO:0006631)

Parent pathway: Cytochrome P450 - arranged by substrate type

The CYP4 family are the main CYPs involved in the metabolism of long-chain fatty acids.
PMID: 16824612, 17164129